Organism: Clostridium sp. OhILAs
Source: RegPrecise 3
Regulator type: RNA regulatory element
Size: 1 genes in 1 operons
Method: comparative genomics reconstruction; positions are relative to the first gene's start codon

Regulated operons:
- queT. Element: TTATGTCAGTTCGCA... at -52 (score 24.5). Genes: queT (Clos_0047): Substrate-specific component QueT (COG4708) of predicted queuosine-regulated ECF transporter.

Regulon: PreQ1 regulon
Biological process: Queuosine biosynthesis
Effector: Pre-queuosine1
Regulator family: RF00522
Regulog: PreQ1 - Clostridiaceae
